Curated chemical-gene interactions, Comparative Toxicogenomics Database
Organism: Rattus norvegicus

The compound binds to protein:
- Grm1 (PMID 15976016)

Interactions in context:
- the compound inhibits the reaction [Cocaine results in increased phosphorylation of BCL2 protein] (PMID 19879923)
- the compound inhibits the reaction [6-amino-N-cyclohexyl-N,3-dimethylthiazolo(3,2-a)benzimidazole-2-carboxamide binds to GRM1 protein] (PMID 15976016)
- the compound inhibits the reaction [Capsaicin results in increased phosphorylation of MAPK1 protein] (PMID 15385614)
- the compound inhibits the reaction [Capsaicin results in increased phosphorylation of MAPK3 protein] (PMID 15385614)

Compound: 7-(hydroxyimino)cyclopropan(b)chromen-1a-carbxoylic acid ethyl ester (MeSH C117789)
